Organism: Rattus norvegicus
Source: PhosphoSitePlus regulatory sites

Modified sites with a known effect (1):
- S16 phosphorylation: LVSSSTDsPPRPPPA | function: protein degradation | process: apoptosis, altered | note: Phosphorylation regulates clevage of Nogo B. | PMID 18072206

Protein: Rtn4 (reticulon 4)
Protein type: Cell development/differentiation; Endoplasmic reticulum; Inhibitor; Membrane protein, integral; Membrane protein, multi-pass; Motility/polarity/chemotaxis
UniProt: Q9JK11-2
